Sesterterpenes
Homo sapiens, Comparative Toxicogenomics Database, MeSH D054830

Effects on cell and tissue processes:
- [epigallocatechin gallate affects regulation of cellular metabolic process] which results in decreased abundance of Sesterterpenes, in HT29 Cells (PMID 32512070)
